Candidate Homo sapiens genes, from OCR of the figure and alias matching: MTOR, STAT3, RAD51, PARP1

Caption: The schematic shows the signaling cascade from a receptor tyrosine kinase to the nucleus. We have highlighted some of the key proteins that were directly inhibited by small molecules and where they ranked in order of efficacy with RAD51 depletion. Due to a K-RAS mutation in MDA-MB-231 cells PI3K is highly active, however RAD51 depletion resulted in ERK1/2 activation. This is why the PKC and MEK were lowly ranked targets compared to S6K and p38 (Ranking obtained from Table 1). We suggest that the ability of RAD51 to bind c/EBPβ can increase expression of key components of the signaling pathway. This is supported by the observation of RAD51-mediated changes in actin dynamics via p38 signaling to HSP27.
Paper: RAD51 inhibition in triple negative breast cancer cells is challenged by compensatory survival signaling and requires rational combination therapy. Adrian P. Wiegmans, et al. Oncotarget. 2016 Sep 13;7(37):60087-60100. PMC5312370, F6
Pathway figure: RAD51 inhibition in triple negative breast cancer cells is challenged by compensatory survival signaling and requires rational combination therapy
